ZNF175 (zinc finger protein 175)
Homo sapiens, OmniPath curated transcription factor targets

Targets, with the resources that list them (1):
- NTF3 (neurotrophin 3): CollecTRI, DoRothEA, TRRUST; PMID 19247725
